htpX
Escherichia coli K-12 MG1655, RegulonDB 14.5

Location: 1911695-1912576, reverse strand
Promoter sequences: the transcription start is the capital letter

Genes in order:
1. htpX (b1829): protease HtpX

Transcription units:
- htpX, from promoter htpXp (sigma32), start -42 from htpX, sequence tctggtgacttacgcactatccagacttgaaaatagtcgcgtaacccatacgatgtgggtAtcgcatattgcgttttgtta; ends at a mapped terminator. Weak evidence, PMID 1826904, 31964733.
